Protein: PIKFYVE (phosphoinositide kinase, FYVE-type zinc finger containing)
Organism: Homo sapiens
Source: PhosphoSitePlus regulatory sites
Protein type: Carbohydrate Metabolism - inositol phosphate; EC 2.7.1.150; KINASE; Kinase, lipid; Motility/polarity/chemotaxis; Protein kinase, Ser/Thr (non-receptor)
UniProt: Q9Y2I7

Modified sites with a known effect (2):
- S307 phosphorylation: PARNRSAsITNLSLD | function: enzymatic activity, induced | PMID 15546921
- S318 phosphorylation: LSLDRSGsPMVPSYE | function: activity, induced; enzymatic activity, induced | process: carcinogenesis, inhibited; cell motility, inhibited; signaling pathway regulation | note: Increased Kir2.1 mediated current; induce activation of chloride channel CLCN2; dephosphorylation of PIKFYVE leads to activated EGFR signaling; induces EGFR degradation and regulates EGFR phosphorylation | PMID 19232516; 23188060; 23757022; 30445978
